# Phenylalanine metabolism (PW002437)

Organism: Saccharomyces cerevisiae S288C
Source: YMDB

## Metabolites
Acetaldehyde; Fumaric acid; NAD; Phenylacetaldehyde; NADH; Chorismate; Oxoglutaric acid; L-Alanine; Pyruvic acid; L-Glutamic acid; L-Phenylalanine; Prephenate; Succinic acid; L-Tyrosine; 4-Hydroxybenzoic acid; 4-Coumaroyl-CoA; trans-4-Coumaric acid; malonyl-CoA; keto-phenylpyruvic acid; N-Acetyl-D-phenylalanine; hydron; water; Phenylacetic acid; Carbon dioxide; D-Phenylalanine; fumarate(2-); pyruvate; trans-4-Coumarate; 2-phenylethanol; keto-phenylpyruvate; 4-Hydroxybenzoate; Salicylic acid; 2-Phenyl ethanol; 4-Hydroxyphenylacetic acid